(11Z)-octadecenoate + ATP + CoA = (11Z)-octadecenoyl-CoA + AMP + diphosphate
Rhea reaction RHEA:83019

Left side:
- (11Z)-octadecenoate [cis-vaccenate(1−)]: CHEBI:30827; formula C18H33O2, charge -1; SMILES CCCCCC/C=C\CCCCCCCCCC(=O)[O-]
- ATP [ATP(4−)]: CHEBI:30616; formula C10H12N5O13P3, charge -4; SMILES Nc1ncnc2c1ncn2[C@@H]1O[C@H](COP(=O)([O-])OP(=O)([O-])OP(=O)([O-])[O-])[C@@H](O)[C@H]1O
- CoA [coenzyme A(4−)]: CHEBI:57287; formula C21H32N7O16P3S, charge -4; SMILES CC(C)(COP(=O)([O-])OP(=O)([O-])OC[C@H]1O[C@@H](n2cnc3c(N)ncnc32)[C@H](O)[C@@H]1OP(=O)([O-])[O-])[C@@H](O)C(=O)NCCC(=O)NCCS
Right side:
- (11Z)-octadecenoyl-CoA [(11Z)-octadecenoyl-CoA(4−)]: CHEBI:75121; formula C39H64N7O17P3S, charge -4; SMILES CCCCCC/C=C\CCCCCCCCCC(=O)SCCNC(=O)CCNC(=O)[C@H](O)C(C)(C)COP(=O)([O-])OP(=O)([O-])OC[C@H]1O[C@@H](n2cnc3c(N)ncnc32)[C@H](O)[C@@H]1OP(=O)([O-])[O-]
- AMP [adenosine 5'-monophosphate(2−)]: CHEBI:456215; formula C10H12N5O7P, charge -2; SMILES Nc1ncnc2c1ncn2[C@@H]1O[C@H](COP(=O)([O-])[O-])[C@@H](O)[C@H]1O
- diphosphate [diphosphate(3−)]: CHEBI:33019; formula HO7P2, charge -3; SMILES O=P([O-])([O-])OP(=O)([O-])O
Reaction SMILES (left to right): CCCCCC/C=C\CCCCCCCCCC(=O)[O-].NC1=NC=NC2=C1N=CN2[C@@H]1O[C@H](COP(=O)([O-])OP(=O)([O-])OP(=O)([O-])[O-])[C@@H](O)[C@H]1O.CC(C)(COP(=O)([O-])OP(=O)([O-])OC[C@H]1O[C@@H](N2C=NC3=C2N=CN=C3N)[C@H](O)[C@@H]1OP(=O)([O-])[O-])[C@@H](O)C(=O)NCCC(=O)NCCS>>CCCCCC/C=C\CCCCCCCCCC(=O)SCCNC(=O)CCNC(=O)[C@H](O)C(C)(C)COP(=O)([O-])OP(=O)([O-])OC[C@H]1O[C@@H](N2C=NC3=C2N=CN=C3N)[C@H](O)[C@@H]1OP(=O)([O-])[O-].NC1=NC=NC2=C1N=CN2[C@@H]1O[C@H](COP(=O)([O-])[O-])[C@@H](O)[C@H]1O.O=P([O-])([O-])OP(=O)([O-])O
Status: preliminary, chemically balanced.
Gene Ontology function: GO:0004467 long-chain fatty acid-CoA ligase activity
Comment: Inferred from experimental evidence in parent RHEA:15421.
Specific form of: a long-chain fatty acid + ATP + CoA = a long-chain fatty acyl-CoA + AMP + diphosphate (RHEA:15421)

Enzymes curated in Swiss-Prot (16 proteins, 7 organisms):
- Bos taurus (Bovine): ACSBG1, Long-chain-fatty-acid--CoA ligase ACSBG1 (Q2KHW5; physiological direction left-to-right; by similarity)
- Cavia porcellus (Guinea pig): ACSL1, Long-chain-fatty-acid--CoA ligase 1 (Q9JID6; physiological direction left-to-right; by similarity)
- Homo sapiens (Human): ACSL3, Fatty acid CoA ligase Acsl3 (O95573; physiological direction left-to-right; by similarity); ACSL1, Long-chain-fatty-acid--CoA ligase 1 (P33121; physiological direction left-to-right; curator inference; PMID:21242590); ACSBG1, Long-chain-fatty-acid--CoA ligase ACSBG1 (Q96GR2; physiological direction left-to-right; curator inference; PMID:12975357); ACSL5, Long-chain-fatty-acid--CoA ligase 5 (Q9ULC5; physiological direction left-to-right; by similarity)
- Macaca fascicularis (Crab-eating macaque) (Cynomolgus monkey): ACSBG1, Long-chain-fatty-acid--CoA ligase ACSBG1 (Q4R4P9; physiological direction left-to-right; by similarity)
- Mus musculus (Mouse): Acsl1, Long-chain-fatty-acid--CoA ligase 1 (P41216; physiological direction left-to-right; curator inference; PMID:21245374); Acsl5, Long-chain-fatty-acid--CoA ligase 5 (Q8JZR0; physiological direction left-to-right; by similarity); Acsbg1, Long-chain-fatty-acid--CoA ligase ACSBG1 (Q99PU5; physiological direction left-to-right; by similarity); Acsl3, Fatty acid CoA ligase Acsl3 (Q9CZW4; physiological direction left-to-right; by similarity)
- Pongo abelii (Sumatran orangutan) (Pongo pygmaeus abelii): ACSL3, Fatty acid CoA ligase Acsl3 (Q5R668; physiological direction left-to-right; by similarity)
- Rattus norvegicus (Rat): Acsl5, Long-chain-fatty-acid--CoA ligase 5 (O88813; physiological direction left-to-right; curator inference; PMID:9722683); Acsl1, Long-chain-fatty-acid--CoA ligase 1 (P18163; physiological direction left-to-right; by similarity); Acsl3, Fatty acid CoA ligase Acsl3 (Q63151; physiological direction left-to-right; curator inference; PMID:8663269); Acsbg1, Long-chain-fatty-acid--CoA ligase ACSBG1 (Q924N5; physiological direction left-to-right; by similarity)

Literature: PMID:26474213
